MNXR199033: reaction in the MetaNetX namespace

Reaction: 22-Hydroxycholesterol (MNXM1366470) + [Reduced NADPH---hemoprotein reductase] (MNXM728239) + O2 (MNXM735438) = 22,26-Dihydroxycholesterol (MNXM1556137) + [Oxidized NADPH---hemoprotein reductase] (MNXM729103) + H2O (WATER)
Not balanced or not checked.
EC numbers: 1.14.14.-

The same reaction in each source database:
- KEGG R12847: 22-Hydroxycholesterol + [Reduced NADPH---hemoprotein reductase] + Oxygen <=> 22,26-Dihydroxycholesterol + [Oxidized NADPH---hemoprotein reductase] + H2O
